Reaction: 2 ATP + 2 H2O + 2 NH3 + Cobyrinate <-> 2 ADP + 2 Phosphate + Cobyrinate a,c-diamide (SABIO-RK)
MetaNetX Reaction: MNXR132896

Salmonella typhimurium: Acid-D-ammonia (or amine) ligases (amide synthases) (EC 6.3.1), cbiA (P29946). Source: Mechanism of Cobyrinic Acid a,c-diamide Synthetase from Salmonella typhimurium LT2 (PMID 15311923).
  - NH3 + Cobyrinate + ATP + H2O => ADP + Phosphate + Cobyrinate a,c-diamide; rate law Michaelis-Menten; pH 7.7, 30 °C; kcat 0.18 ± 0.04 s^-1, Km(NH3) 0.0262 ± 0.0049 M, concentration(unknown compound) 0.024 to 0.096 mg/ml